METTL25B (Homo sapiens): relations recorded in Comparative Toxicogenomics Database

METTL25B is affected by 17beta-estradiol [PMID 31614463]; N(alpha)-methyl-L-tryptophan [PMID 31054353]; aristolochic acid A [PMID 33212167]; benzo[a]pyrene [PMID 26238291]; cyclosporin A [PMID 27989131]; methyl methanesulfonate [PMID 23649840, 26011545]; quercetin [PMID 21632981]; sunitinib [PMID 31533062]; temozolomide [PMID 31758290]; tunicamycin [PMID 29453283]; valproic acid [PMID 23179753].